A KEGG ortholog group

[Functional classification]
* KEGG Orthology (KO) > Brite Hierarchies > Protein families: signaling and cellular processes > Transporters
* Transporters > Solute carrier family (SLC) > SLC22: Organic cation/anion/zwitterion transporter
* Transporters > Major facilitator superfamily (MFS) > Organic acid transporters > Organic cation transporter (OCT) family

The ortholog described above: MFS transporter, OCT family, carcinine transporter
KEGG ortholog K28826
Symbol: CART

[Genes in model organisms]
* Drosophila melanogaster (fruit fly): CarT

[Cross-references]
* GO: 1905131
* TC: 2.A.1.19

[References]
* Stenesen D et al. The carcinine transporter CarT is required in Drosophila photoreceptor neurons to sustain histamine recycling. Elife 4:e10972 (2015) doi:10.7554/eLife.10972
